Organism: Acinetobacter baumannii (strain AB307-0294)

Sub-pathway: L-glutamate 5-semialdehyde from L-glutamate
Step 1 of 2: Glutamate 5-kinase, gene proB (ABBFA_000949), UniProt B7GYV2, EC 2.7.2.11
  L-glutamate + ATP = L-glutamyl 5-phosphate + ADP [RHEA:14877]
  Location: Cytoplasm
  Evidence for the pathway: by sequence model
Step 2 of 2: Gamma-glutamyl phosphate reductase, gene proA (ABBFA_003045), UniProt B7H081, EC 1.2.1.41
  L-glutamate 5-semialdehyde + phosphate + NADP(+) = L-glutamyl 5-phosphate + NADPH + H(+) [RHEA:19541]
  Location: Cytoplasm
  Evidence for the pathway: by sequence model

Pathway: L-proline biosynthesis (amino-acid biosynthesis) in Acinetobacter baumannii (strain AB307-0294).
